Rouhimoghadam2018 - GPR30/PI3K/MAPK/STAT signaling pathway in normal and cancer cells (BioModels MODEL2002250001) (part 3 of 5)

Publication: PMID 30050469

In the current study, we aimed to simulate the GPR30/PI3K/MAPK/STAT signaling pathway in normal and cancer cells by the use of ordinary differential equation modeling. In addition, we planned to show that MAPK activation pattern is different between normal and cancer models.
Publication: Tamoxifen-Induced Apoptosis of MCF-7 Cells via GPR30/PI3K/MAPKs Interactions: Verification by ODE Modeling and RNA Sequencing. | Rouhimoghadam M, Safarian S, Carroll JS, Sheibani N, Bidkhori G | Frontiers in physiology , 1/ 2018 , Volume 9 , pages: 907 , PubMed ID: 30050469 | Department of Cell and Molecular Biology, School of Biology, College of Science, University of Tehran, Tehran, Iran. | Tamoxifen (Nolvadex) is one of the most widely used and effective therapeutic agent for breast cancer. It benefits nearly 75% of patients with estrogen receptor (ER)-positive breast cancer that receive this drug. Its effectiveness is mainly attributed to its capacity to function as an ER antagonist, blocking estrogen binding sites on the receptor, and inhibiting the proliferative action of the receptor-hormone complex. Although, tamoxifen can induce apoptosis in breast cancer cells via upregulation of pro-apoptotic factors, it can also promote uterine hyperplasia in some women. Thus, tamoxifen as a multi-functional drug could have different effects on cells based on the utilization of effective concentrations or availability of specific co-factors. Evidence that tamoxifen functions as a GPR30 (G-Protein Coupled Receptor 30) agonist activating adenylyl cyclase and EGFR (Epidermal Growth Factor Receptor) intracellular signaling networks, provides yet another means of explaining the multi-functionality of tamoxifen. Here ordinary differential equation (ODE) modeling, RNA sequencing and real time qPCR analysis were utilized to establish the necessary data for gene network mapping of tamoxifen-stimulated MCF-7 cells, which express the endogenous ER and GPR30. The gene set enrichment analysis and pathway analysis approaches were used to categorize transcriptionally upregulated genes in biological processes. Of the 2,713 genes that were significantly upregulated following a 48 h incubation with 250 μM tamoxifen, most were categorized as either growth-related or pro-apoptotic intermediates that fit into the Tp53 and/or MAPK signaling pathways. Collectively, our results display that the effects of tamoxifen on the breast cancer MCF-7 cell line are mediated by the activation of important signaling pathways including Tp53 and MAPKs to induce apoptosis.

100. 112: pSTAT3c-pSTAT3c + PP1 <=> pSTAT3c-pSTAT3c-PP1
   rate = mwe09de3f0_8cef_4ce0_8060_c0a328abbb16 * Function_for_112(mw21d22acd_ddd4_4794_9700_52201984f75b, mw472d5cb9_120e_4f60_bbae_1ae2552837dd, mw4f575c55_7dff_45d7_94ad_cda9621d5b63, mw8cbe6595_6f16_4704_afe2_0dd043a175fa, mwcea1f1c1_2f85_4af1_98ea_ef14cf580c09, mwe09de3f0_8cef_4ce0_8060_c0a328abbb16)
   with mw21d22acd_ddd4_4794_9700_52201984f75b = 0.2, mw8cbe6595_6f16_4704_afe2_0dd043a175fa = 1
101. 113: pSTAT3c-pSTAT3c-PP1 => STAT3c-pSTAT3c + PP1
   rate = mwe09de3f0_8cef_4ce0_8060_c0a328abbb16 * Function_for_113(mw472d5cb9_120e_4f60_bbae_1ae2552837dd, mw81384973_14a0_4498_ab21_f70666d46d7f, mwe09de3f0_8cef_4ce0_8060_c0a328abbb16)
   with mw81384973_14a0_4498_ab21_f70666d46d7f = 0.003
102. 114: STAT3c + pSTAT3c <=> STAT3c-pSTAT3c
   rate = mwe09de3f0_8cef_4ce0_8060_c0a328abbb16 * Function_for_114(mw13abe2a6_9905_40e5_8c23_3fc8834b572a, mw366e6f17_4081_4cdc_9fa5_0aeb354d692c, mw9f1a7f64_0b37_42df_9dd5_e1a44efdcbba, mwb6a9aa2c_62e7_410f_9c33_dbe36dfcc4af, mwd2c465fb_eea7_499a_8ea4_f318a64cb9ee, mwe09de3f0_8cef_4ce0_8060_c0a328abbb16)
   with mw366e6f17_4081_4cdc_9fa5_0aeb354d692c = 0.2, mw9f1a7f64_0b37_42df_9dd5_e1a44efdcbba = 0.0002
103. 115: pSTAT3c-pSTAT3c => pSTAT3n-pSTAT3n
   rate = mwe09de3f0_8cef_4ce0_8060_c0a328abbb16 * Function_for_115(mw1df2caba_8e41_4fe5_a1b5_7777eb98ed1c, mw4f575c55_7dff_45d7_94ad_cda9621d5b63, mwe09de3f0_8cef_4ce0_8060_c0a328abbb16)
   with mw1df2caba_8e41_4fe5_a1b5_7777eb98ed1c = 0.005
104. 116: 2 pSTAT3n <=> pSTAT3n-pSTAT3n
   rate = mwe09de3f0_8cef_4ce0_8060_c0a328abbb16 * Function_for_116(mw4110f531_7513_4786_8896_7c9d969ff558, mw54178365_18c1_47e0_94ee_6b96582c52ef, mw5a798f7a_b4eb_4a27_b413_4ff3956b90e9, mwe09de3f0_8cef_4ce0_8060_c0a328abbb16, mwe3fd7f65_b0d1_44d9_b6f3_d2f7d332f664)
   with mw54178365_18c1_47e0_94ee_6b96582c52ef = 0.1, mw5a798f7a_b4eb_4a27_b413_4ff3956b90e9 = 20
105. 117: pSTAT3n-pSTAT3n + PP2 <=> pSTAT3n-pSTAT3n-PP2
   rate = mwe09de3f0_8cef_4ce0_8060_c0a328abbb16 * Function_for_117(mw0e1be972_fded_4bff_a93d_091ec942485f, mw0facb8f2_95cf_4ddf_a959_b24ba64f320b, mw1ff4e75e_fce5_4a7a_907b_05df4981f80b, mw4110f531_7513_4786_8896_7c9d969ff558, mw8b269d52_eda9_4dd1_8616_ebcf29c971fa, mwe09de3f0_8cef_4ce0_8060_c0a328abbb16)
   with mw1ff4e75e_fce5_4a7a_907b_05df4981f80b = 1, mw8b269d52_eda9_4dd1_8616_ebcf29c971fa = 0.2
106. 118: pSTAT3n-pSTAT3n-PP2 => STAT3n-pSTAT3n + PP2
   rate = mwe09de3f0_8cef_4ce0_8060_c0a328abbb16 * Function_for_118(mw0facb8f2_95cf_4ddf_a959_b24ba64f320b, mw90b25c4b_ad1a_4ee5_ae20_c60451484516, mwe09de3f0_8cef_4ce0_8060_c0a328abbb16)
   with mw90b25c4b_ad1a_4ee5_ae20_c60451484516 = 0.005
107. 119: STAT3n + pSTAT3n <=> STAT3n-pSTAT3n
   rate = mwe09de3f0_8cef_4ce0_8060_c0a328abbb16 * Function_for_119(mw95cb9071_56e2_447d_b7c7_59ac96baa623, mw960bddeb_e567_46dd_b2f3_ed5e6a5c7972, mw9686f53e_d343_45fd_b441_9c992219546a, mwa0806e7a_a90d_4187_9c37_6d9ea569a447, mwe09de3f0_8cef_4ce0_8060_c0a328abbb16, mwe3fd7f65_b0d1_44d9_b6f3_d2f7d332f664)
   with mw95cb9071_56e2_447d_b7c7_59ac96baa623 = 0.2, mwa0806e7a_a90d_4187_9c37_6d9ea569a447 = 0.0002
108. 120: pSTAT3n + PP2 <=> pSTAT3n-PP2
   rate = mwe09de3f0_8cef_4ce0_8060_c0a328abbb16 * Function_for_120(mw01c5ceef_57a1_4baa_b2cd_fd39e9588a10, mw0e1be972_fded_4bff_a93d_091ec942485f, mw8c85ff7f_6368_4b11_a2ed_ce83481b55e6, mwba545ecf_c7d4_4a6c_8c47_9e91f052d5a9, mwe09de3f0_8cef_4ce0_8060_c0a328abbb16, mwe3fd7f65_b0d1_44d9_b6f3_d2f7d332f664)
   with mw01c5ceef_57a1_4baa_b2cd_fd39e9588a10 = 0.2, mwba545ecf_c7d4_4a6c_8c47_9e91f052d5a9 = 1
109. 121: pSTAT3n-PP2 => STAT3n + PP2
   rate = mwe09de3f0_8cef_4ce0_8060_c0a328abbb16 * Function_for_121(mw7aba6db3_c7ec_4192_bb5e_0ac4b466c1a5, mw8c85ff7f_6368_4b11_a2ed_ce83481b55e6, mwe09de3f0_8cef_4ce0_8060_c0a328abbb16)
   with mw7aba6db3_c7ec_4192_bb5e_0ac4b466c1a5 = 0.005
110. 122: STAT3n => STAT3c
   rate = mwe09de3f0_8cef_4ce0_8060_c0a328abbb16 * Function_for_122(mw31eb851a_c381_419d_b694_f158b7f5cfb6, mw960bddeb_e567_46dd_b2f3_ed5e6a5c7972, mwe09de3f0_8cef_4ce0_8060_c0a328abbb16)
   with mw31eb851a_c381_419d_b694_f158b7f5cfb6 = 0.05
111. 124: pEGF-EGFR2-STAT3c + cbl <=> pEGF-EGFR2-STAT3c-cbl
   rate = mwe09de3f0_8cef_4ce0_8060_c0a328abbb16 * Function_for_124(mw19122f7d_f92e_4dc0_922f_6b681db65b0b, mw2fd710a6_7fe2_4484_bca6_59c187bade8b, mw548c81c2_c626_4df8_9177_a1a6fc3d4ce8, mw77a6c207_ff8c_463c_9b4e_8a7d96652b79, mwe09b67b9_0d2a_4b82_91ef_5284216beb94, mwe09de3f0_8cef_4ce0_8060_c0a328abbb16)
   with mw77a6c207_ff8c_463c_9b4e_8a7d96652b79 = 0.005, mwe09b67b9_0d2a_4b82_91ef_5284216beb94 = 0.5
112. 125: pEGF-EGFR2-STAT3c-cbl + EPn <=> pEGF-EGFR2-STAT3c-cbl-EPn
   rate = mwe09de3f0_8cef_4ce0_8060_c0a328abbb16 * Function_for_125(mw142e6dc4_ec15_459d_a184_6b20be04f08d, mw1df53838_48e5_4331_9084_3790409ad5ff, mw548c81c2_c626_4df8_9177_a1a6fc3d4ce8, mwb2366216_0b3c_4f28_8303_fec92c68dd57, mwe09de3f0_8cef_4ce0_8060_c0a328abbb16, mwe4573b2c_5f99_40d0_9f9e_c238caa5ccbe)
   with mw1df53838_48e5_4331_9084_3790409ad5ff = 5, mwe4573b2c_5f99_40d0_9f9e_c238caa5ccbe = 0.1
113. 126: pEGF-EGFR2-STAT3c-cbl-EPn => STAT3c + cbl + EPn
   rate = mwe09de3f0_8cef_4ce0_8060_c0a328abbb16 * Function_for_126(mw142e6dc4_ec15_459d_a184_6b20be04f08d, mw8ed5885f_774e_48a0_9338_fe8cdd512023, mwe09de3f0_8cef_4ce0_8060_c0a328abbb16)
   with mw8ed5885f_774e_48a0_9338_fe8cdd512023 = 0.001
114. 127: pEGF-EGFR2-PI3K + cbl <=> pEGF-EGFR2-PI3K-cbl
   rate = mwe09de3f0_8cef_4ce0_8060_c0a328abbb16 * Function_for_127(mw0dc4e5eb_4366_4799_bebc_cfcffe5c06f5, mw19122f7d_f92e_4dc0_922f_6b681db65b0b, mw2c47ae3f_06d9_40ec_a252_535db0ae5caa, mwa6ef5f75_f152_414d_811c_dd037d4b3ca1, mwe09de3f0_8cef_4ce0_8060_c0a328abbb16, mwee51df1b_3f69_43f8_a1d5_5a8c5d0215f2)
   with mwa6ef5f75_f152_414d_811c_dd037d4b3ca1 = 0.5, mwee51df1b_3f69_43f8_a1d5_5a8c5d0215f2 = 0.005
115. 128: pEGF-EGFR2-PI3K-cbl + EPn <=> pEGF-EGFR2-PI3K-cbl-EPn
   rate = mwe09de3f0_8cef_4ce0_8060_c0a328abbb16 * Function_for_128(mw2c47ae3f_06d9_40ec_a252_535db0ae5caa, mw2e0b4751_7227_4815_bf6f_fa5e2370b1d3, mwa8eec8e9_74b9_4afc_b6db_1116fe48e858, mwb2366216_0b3c_4f28_8303_fec92c68dd57, mwd32d108b_49c2_4df2_9b67_d6c6b84f54b9, mwe09de3f0_8cef_4ce0_8060_c0a328abbb16)
   with mw2e0b4751_7227_4815_bf6f_fa5e2370b1d3 = 5, mwa8eec8e9_74b9_4afc_b6db_1116fe48e858 = 0.1
116. 129: pEGF-EGFR2-PI3K-cbl-EPn => PI3K + EPn
   rate = mwe09de3f0_8cef_4ce0_8060_c0a328abbb16 * Function_for_129(mwc3426c7e_3452_4507_9189_4b83ab147bdd, mwd32d108b_49c2_4df2_9b67_d6c6b84f54b9, mwe09de3f0_8cef_4ce0_8060_c0a328abbb16)
   with mwc3426c7e_3452_4507_9189_4b83ab147bdd = 0.001
117. r123: PIP3 => PIP2
   rate = mwe09de3f0_8cef_4ce0_8060_c0a328abbb16 * Function_for_r123(mw9cafad09_6002_46e1_8336_bb91c3716d70, mwd7f41594_8377_4e2e_9528_45d5a82ffdb4, mwe09de3f0_8cef_4ce0_8060_c0a328abbb16)
   with mw9cafad09_6002_46e1_8336_bb91c3716d70 = 17
118. 130: E2 + GPR30 <=> E2-GPR30
   rate = mwe09de3f0_8cef_4ce0_8060_c0a328abbb16 * Function_for_130(mw2dc63915_aab9_4f60_82cd_a4a69701dbb3, mw3b221c57_3dac_4a3b_b79a_c491a07e3dca, mwa024ec85_30a3_4fa9_be7c_71e99ce7d814, mwe09de3f0_8cef_4ce0_8060_c0a328abbb16, mwf09b936b_deb2_4ab7_aee6_499f49ac3d44, mwf8350955_cda9_4ecf_bd1e_f71c4ab8ace8)
   with mw3b221c57_3dac_4a3b_b79a_c491a07e3dca = 0.0012, mwf8350955_cda9_4ecf_bd1e_f71c4ab8ace8 = 1.3e+06
119. 131: Gq-trimer => Ga-GTP
   rate = mwe09de3f0_8cef_4ce0_8060_c0a328abbb16 * Function_for_131(mw431b7716_d0e4_48bf_a4ed_854156c2c84f, mw618aff5b_59d6_4174_ab14_30355d0f2dd7, mwe09de3f0_8cef_4ce0_8060_c0a328abbb16)
   with mw431b7716_d0e4_48bf_a4ed_854156c2c84f = 0.000311
120. 132: Ga-GTP => Gq-trimer
   rate = mwe09de3f0_8cef_4ce0_8060_c0a328abbb16 * Function_for_132(mw1af64e9c_72b1_4ffe_b0b6_88adfa151d71, mw602508d1_532b_404f_b2ba_47377317e397, mwe09de3f0_8cef_4ce0_8060_c0a328abbb16)
   with mw1af64e9c_72b1_4ffe_b0b6_88adfa151d71 = 5.099
121. 133: E2-GPR30 + Gq-trimer => Ga-GTP + E2-GPR30
   rate = mwe09de3f0_8cef_4ce0_8060_c0a328abbb16 * Function_for_133(mw2f7b55f2_f7c0_40e4_8d39_ef56ea4b4a79, mw618aff5b_59d6_4174_ab14_30355d0f2dd7, mwe09de3f0_8cef_4ce0_8060_c0a328abbb16, mwf09b936b_deb2_4ab7_aee6_499f49ac3d44)
   with mw2f7b55f2_f7c0_40e4_8d39_ef56ea4b4a79 = 7.6
122. 134: E2-GPR30 + GRK2/3 => E2-GPR30-p + GRK2/3
   rate = mwe09de3f0_8cef_4ce0_8060_c0a328abbb16 * Function_for_134(mw68b2dbb5_33c4_4d37_87bd_af49affcd7c4, mw831b73ec_b93b_4542_aa6b_e1afdbe43666, mwe09de3f0_8cef_4ce0_8060_c0a328abbb16, mwf09b936b_deb2_4ab7_aee6_499f49ac3d44)
   with mw831b73ec_b93b_4542_aa6b_e1afdbe43666 = 2.27
123. 135: E2-GPR30-p + barr1 => E2-barr1-GPR30-p
   rate = mwe09de3f0_8cef_4ce0_8060_c0a328abbb16 * Function_for_135(mwc31f2325_ac9f_4d11_aab7_ec9a08a25c81, mwdd72b3ef_9e65_4f31_8b8a_11dde22f1e23, mwe09de3f0_8cef_4ce0_8060_c0a328abbb16, mwfc1607af_2d9a_4c97_ba63_ba1945921a9f)
   with mwfc1607af_2d9a_4c97_ba63_ba1945921a9f = 2.61
124. 136: E2-barr1-GPR30-p => E2-GPR30-p + barr1
   rate = mwe09de3f0_8cef_4ce0_8060_c0a328abbb16 * Function_for_136(mwc429219c_2e84_4c96_a89f_bd445c181476, mwc9d7062a_3ba9_4ef5_b240_ffde9e734bee, mwe09de3f0_8cef_4ce0_8060_c0a328abbb16)
   with mwc9d7062a_3ba9_4ef5_b240_ffde9e734bee = 0.006
125. 137: E2-barr1-GPR30-p => barr1 + E2-GPR30
   rate = mwe09de3f0_8cef_4ce0_8060_c0a328abbb16 * Function_for_137(mwabe7d224_f033_40ad_9c6c_65127337acd0, mwc429219c_2e84_4c96_a89f_bd445c181476, mwe09de3f0_8cef_4ce0_8060_c0a328abbb16)
   with mwabe7d224_f033_40ad_9c6c_65127337acd0 = 6.54e-05
126. 138: E2-GPR30-p + barr2 => E2-barr2-GPR30-p
   rate = mwe09de3f0_8cef_4ce0_8060_c0a328abbb16 * Function_for_138(mwa25d4933_7b2c_4b1a_a09f_d4f53261d02f, mwc31f2325_ac9f_4d11_aab7_ec9a08a25c81, mwcab46db6_db79_45e5_80d6_576aa8cded3f, mwe09de3f0_8cef_4ce0_8060_c0a328abbb16)
   with mwa25d4933_7b2c_4b1a_a09f_d4f53261d02f = 2.59
127. 139: E2-barr2-GPR30-p => E2-GPR30-p + barr2
   rate = mwe09de3f0_8cef_4ce0_8060_c0a328abbb16 * Function_for_139(mw7c321241_c341_4da6_abe2_565e93a7d678, mw90da2d5a_5325_4abb_b331_40ab768e9d5a, mwe09de3f0_8cef_4ce0_8060_c0a328abbb16)
   with mw7c321241_c341_4da6_abe2_565e93a7d678 = 0.031
128. 140: E2-barr2-GPR30-p => barr2 + E2-GPR30
   rate = mwe09de3f0_8cef_4ce0_8060_c0a328abbb16 * Function_for_140(mw90da2d5a_5325_4abb_b331_40ab768e9d5a, mwbef15dce_d7a7_4b07_8245_1e58b69b53ba, mwe09de3f0_8cef_4ce0_8060_c0a328abbb16)
   with mwbef15dce_d7a7_4b07_8245_1e58b69b53ba = 0.072
129. 141: E2-GPR30 + GRK5/6 => E2-GPR30-p2 + GRK5/6
   rate = mwe09de3f0_8cef_4ce0_8060_c0a328abbb16 * Function_for_141(mw35946fbc_6c77_4670_97f8_2fa8eaa38614, mw4f08c4ec_d1b8_4ec4_85d4_678306dd23c4, mwe09de3f0_8cef_4ce0_8060_c0a328abbb16, mwf09b936b_deb2_4ab7_aee6_499f49ac3d44)
   with mw35946fbc_6c77_4670_97f8_2fa8eaa38614 = 0.59
130. 142: E2-GPR30-p2 => E2-GPR30
   rate = mwe09de3f0_8cef_4ce0_8060_c0a328abbb16 * Function_for_142(mw29251f7c_8632_4a58_b2a4_10ecc50ede08, mw718faf88_3ec1_4768_ae4c_9841d3643fec, mwe09de3f0_8cef_4ce0_8060_c0a328abbb16)
   with mw718faf88_3ec1_4768_ae4c_9841d3643fec = 0.067
131. 143: E2-GPR30 + barr2 => E2-barr2-GPR30
   rate = mwe09de3f0_8cef_4ce0_8060_c0a328abbb16 * Function_for_143(mw1e780c42_0c04_4fa4_9a83_38c4c3cacbad, mwcab46db6_db79_45e5_80d6_576aa8cded3f, mwe09de3f0_8cef_4ce0_8060_c0a328abbb16, mwf09b936b_deb2_4ab7_aee6_499f49ac3d44)
   with mw1e780c42_0c04_4fa4_9a83_38c4c3cacbad = 0.205
132. 144: E2-barr2-GPR30 => E2-GPR30 + barr2
   rate = mwe09de3f0_8cef_4ce0_8060_c0a328abbb16 * Function_for_144(mwac1bee53_725c_47cd_8d31_e2c8295e99d6, mwe09de3f0_8cef_4ce0_8060_c0a328abbb16, mwffaba75e_b5fe_4500_a285_2aba97b8518e)
   with mwffaba75e_b5fe_4500_a285_2aba97b8518e = 1.05
133. 145: E2-GPR30-p2 + barr2 => E2-barr2-GPR30-p2
   rate = mwe09de3f0_8cef_4ce0_8060_c0a328abbb16 * Function_for_145(mw0a060a64_655b_4e6b_8d45_9a32dc71ae48, mw29251f7c_8632_4a58_b2a4_10ecc50ede08, mwcab46db6_db79_45e5_80d6_576aa8cded3f, mwe09de3f0_8cef_4ce0_8060_c0a328abbb16)
   with mw0a060a64_655b_4e6b_8d45_9a32dc71ae48 = 1.04
134. 146: E2-barr2-GPR30-p2 => E2-GPR30-p2 + barr2
   rate = mwe09de3f0_8cef_4ce0_8060_c0a328abbb16 * Function_for_146(mw3f170a05_0269_4b2a_90df_5daec75763f7, mwd0e3c27d_c24f_4288_89e1_277be7c4030c, mwe09de3f0_8cef_4ce0_8060_c0a328abbb16)
   with mw3f170a05_0269_4b2a_90df_5daec75763f7 = 0.347
135. 147: E2-barr2-GPR30 + ERK => ppERK + E2-barr2-GPR30
   rate = mwe09de3f0_8cef_4ce0_8060_c0a328abbb16 * Function_for_147(mw7e23b961_186b_47a0_a8b5_5e9957766792, mwac1bee53_725c_47cd_8d31_e2c8295e99d6, mwe09de3f0_8cef_4ce0_8060_c0a328abbb16, mwe634a6f1_fa16_4633_869f_071b77e2488d)
   with mwe634a6f1_fa16_4633_869f_071b77e2488d = 0.00042
136. 148: E2-barr2-GPR30-p2 + ERK => ppERK + E2-barr2-GPR30-p2
   rate = mwe09de3f0_8cef_4ce0_8060_c0a328abbb16 * Function_for_148(mw100dca7f_c6e2_471a_93e4_1e983d3930c3, mw7e23b961_186b_47a0_a8b5_5e9957766792, mwd0e3c27d_c24f_4288_89e1_277be7c4030c, mwe09de3f0_8cef_4ce0_8060_c0a328abbb16)
   with mw100dca7f_c6e2_471a_93e4_1e983d3930c3 = 14.44
137. 149: Ga-GTP + PIP2 => DAG + Ga-GTP
   rate = mwe09de3f0_8cef_4ce0_8060_c0a328abbb16 * Function_for_149(mw1b44741d_9283_4e0e_8835_088d8534fa71, mw602508d1_532b_404f_b2ba_47377317e397, mwb561d9f3_a9ed_4bdb_8d40_87be5cc3237a, mwe09de3f0_8cef_4ce0_8060_c0a328abbb16)
   with mw1b44741d_9283_4e0e_8835_088d8534fa71 = 4.63
138. 150: DAG + PKc => DAG + PKc-active
   rate = mwe09de3f0_8cef_4ce0_8060_c0a328abbb16 * Function_for_150(mw4b6d9472_8b23_4ca6_90fc_8dbbae8ca1fc, mw6c80c1bb_f45e_4f3a_a064_75cb7274247d, mwaf61bd57_4126_4a42_9165_98a808843f85, mwe09de3f0_8cef_4ce0_8060_c0a328abbb16)
   with mwaf61bd57_4126_4a42_9165_98a808843f85 = 0.079
139. 151: PKc-active => PKc
   rate = mwe09de3f0_8cef_4ce0_8060_c0a328abbb16 * Function_for_151(mw4e76fedc_7f38_4ec7_8795_687a68ec06bc, mwd9857f08_c480_49f3_a818_e63143316094, mwe09de3f0_8cef_4ce0_8060_c0a328abbb16)
   with mw4e76fedc_7f38_4ec7_8795_687a68ec06bc = 1.77
140. 152: DAG => PA
   rate = mwe09de3f0_8cef_4ce0_8060_c0a328abbb16 * Function_for_152(mw5a57c078_5c42_4c94_982b_b3c231d8cffc, mw6c80c1bb_f45e_4f3a_a064_75cb7274247d, mwe09de3f0_8cef_4ce0_8060_c0a328abbb16)
   with mw5a57c078_5c42_4c94_982b_b3c231d8cffc = 0.15
141. 153: PKc-active + SOS => Grb2-SOS + PKc-active
   rate = mwe09de3f0_8cef_4ce0_8060_c0a328abbb16 * Function_for_153(mw6021d9b4_06fd_46d1_9b5a_bb4df502d625, mw9dcaa655_a755_426e_a3fa_1ad7c3c45575, mwd9857f08_c480_49f3_a818_e63143316094, mwe09de3f0_8cef_4ce0_8060_c0a328abbb16)
   with mw6021d9b4_06fd_46d1_9b5a_bb4df502d625 = 4
142. 154: PKc-active + Ras-GAP => Ras-GTP-Ras-GAP + PKc-active
   rate = mwe09de3f0_8cef_4ce0_8060_c0a328abbb16 * Function_for_154(mw7cff9a0e_094d_498e_bf7f_7b162c61d63a, mw8e61dc82_2e82_49cb_bad2_d0c4506bd167, mwd9857f08_c480_49f3_a818_e63143316094, mwe09de3f0_8cef_4ce0_8060_c0a328abbb16)
   with mw8e61dc82_2e82_49cb_bad2_d0c4506bd167 = 4
143. 155: PKc-active + Raf1 => Raf1active + PKc-active
   rate = mwe09de3f0_8cef_4ce0_8060_c0a328abbb16 * Function_for_155(mw66ac98c4_7e7b_4071_954d_43eb17584220, mw71bc088d_1d27_40b8_b5a1_516e8503615b, mwd9857f08_c480_49f3_a818_e63143316094, mwe09de3f0_8cef_4ce0_8060_c0a328abbb16)
   with mw71bc088d_1d27_40b8_b5a1_516e8503615b = 4

Rules and equations
- mwa6994523_5d45_4000_af0c_3e94073bf183 = mw16796ffe_4764_4a9f_942e_149f42c1cd28 + mw3d81860d_d786_4fcc_b8bb_64f1a2d7739d

Functions
- Function_for_r19(mw289fed85_e6ee_43e6_a69f_77b5f487a452, mw45ab688a_6467_4a3e_a779_2118fa84d69e, mw504578d8_96c3_471f_8a7e_8c14e7535d3d, mw8768b5c7_b227_4825_aa55_a525b0d915c2, mwe09de3f0_8cef_4ce0_8060_c0a328abbb16, mwe57c3282_5935_405c_8c0b_7fadb7a5de17) = (mw289fed85_e6ee_43e6_a69f_77b5f487a452 * mw504578d8_96c3_471f_8a7e_8c14e7535d3d * mwe57c3282_5935_405c_8c0b_7fadb7a5de17 - mw8768b5c7_b227_4825_aa55_a525b0d915c2 * mw45ab688a_6467_4a3e_a779_2118fa84d69e) / mwe09de3f0_8cef_4ce0_8060_c0a328abbb16
- Function_for_r84(mw0dc4e5eb_4366_4799_bebc_cfcffe5c06f5, mw78e207c4_4faf_4b48_8e22_1ee666e9cc4c, mw901b5284_bdae_4040_b77d_10f1ec267f06, mw94cadd24_0432_4f89_a6fc_96cb0475c44e, mwbfcf6773_1915_432c_b1d2_1f246094cc74, mwe09de3f0_8cef_4ce0_8060_c0a328abbb16) = (mw901b5284_bdae_4040_b77d_10f1ec267f06 * mw0dc4e5eb_4366_4799_bebc_cfcffe5c06f5 - mw94cadd24_0432_4f89_a6fc_96cb0475c44e * mwbfcf6773_1915_432c_b1d2_1f246094cc74 * mw78e207c4_4faf_4b48_8e22_1ee666e9cc4c) / mwe09de3f0_8cef_4ce0_8060_c0a328abbb16
- Function_for_r20(mw45ab688a_6467_4a3e_a779_2118fa84d69e, mwd12a67b3_6d98_40e9_a54b_282a577498eb, mwe09de3f0_8cef_4ce0_8060_c0a328abbb16) = mwd12a67b3_6d98_40e9_a54b_282a577498eb * mw45ab688a_6467_4a3e_a779_2118fa84d69e / mwe09de3f0_8cef_4ce0_8060_c0a328abbb16
- Function_for_r23(mw504578d8_96c3_471f_8a7e_8c14e7535d3d, mw6ac313e2_e8a9_42a9_b13a_27e55c1012a2, mw93f832d7_eefb_43dd_853c_a0d7a76023cf, mw9dcaa655_a755_426e_a3fa_1ad7c3c45575, mwe09de3f0_8cef_4ce0_8060_c0a328abbb16, mwfbda4e09_0cbb_49bc_ae69_f88b7a79ed21) = (mw6ac313e2_e8a9_42a9_b13a_27e55c1012a2 * mw504578d8_96c3_471f_8a7e_8c14e7535d3d * mw9dcaa655_a755_426e_a3fa_1ad7c3c45575 - mw93f832d7_eefb_43dd_853c_a0d7a76023cf * mwfbda4e09_0cbb_49bc_ae69_f88b7a79ed21) / mwe09de3f0_8cef_4ce0_8060_c0a328abbb16
- Function_for_r26(mw1093b3af_1864_4ba3_a541_6009a9921282, mw7ae1ee96_563e_4684_bc9a_8f4ef373620e, mw9dcaa655_a755_426e_a3fa_1ad7c3c45575, mwbb727dc5_30e8_45f4_9d15_3b34be5c1e93, mwe09de3f0_8cef_4ce0_8060_c0a328abbb16, mwf430a579_ecbf_48ba_80c2_06e455808f2a) = (mwbb727dc5_30e8_45f4_9d15_3b34be5c1e93 * mwf430a579_ecbf_48ba_80c2_06e455808f2a * mw9dcaa655_a755_426e_a3fa_1ad7c3c45575 - mw7ae1ee96_563e_4684_bc9a_8f4ef373620e * mw1093b3af_1864_4ba3_a541_6009a9921282) / mwe09de3f0_8cef_4ce0_8060_c0a328abbb16
- Function_for_r27(mw0df80c0e_c32b_4f90_99bd_e8f90e4c8109, mw1093b3af_1864_4ba3_a541_6009a9921282, mwa98802cb_c977_4fe0_9e67_5000904c2c36, mwbc5340b6_06b7_4081_bd0c_e7a397f06a92, mwe09de3f0_8cef_4ce0_8060_c0a328abbb16, mwfbda4e09_0cbb_49bc_ae69_f88b7a79ed21) = (mwbc5340b6_06b7_4081_bd0c_e7a397f06a92 * mwa98802cb_c977_4fe0_9e67_5000904c2c36 * mw1093b3af_1864_4ba3_a541_6009a9921282 - mw0df80c0e_c32b_4f90_99bd_e8f90e4c8109 * mwfbda4e09_0cbb_49bc_ae69_f88b7a79ed21) / mwe09de3f0_8cef_4ce0_8060_c0a328abbb16
- Function_for_r44(mwb881f20a_cf8a_493a_aa84_59ee90f26dd9, mwd7bf31ba_b05c_4c45_bb2f_6a2468a2a507, mwe09de3f0_8cef_4ce0_8060_c0a328abbb16) = mwb881f20a_cf8a_493a_aa84_59ee90f26dd9 * mwd7bf31ba_b05c_4c45_bb2f_6a2468a2a507 / mwe09de3f0_8cef_4ce0_8060_c0a328abbb16
- Function_for_r45(mwb4c6ed27_c7ec_438f_bafd_4a09a9f356f1, mwba77a9ba_078d_4ec6_a8b8_d7042a2cefe7, mwbf5cb039_b830_4282_aa22_a3dda6272ec1, mwd39388fd_4f85_4d1c_b2a3_37857c595a2d, mwe09de3f0_8cef_4ce0_8060_c0a328abbb16, mwe57c3282_5935_405c_8c0b_7fadb7a5de17) = (mwb4c6ed27_c7ec_438f_bafd_4a09a9f356f1 * mwd39388fd_4f85_4d1c_b2a3_37857c595a2d * mwe57c3282_5935_405c_8c0b_7fadb7a5de17 - mwba77a9ba_078d_4ec6_a8b8_d7042a2cefe7 * mwbf5cb039_b830_4282_aa22_a3dda6272ec1) / mwe09de3f0_8cef_4ce0_8060_c0a328abbb16
- Function_for_r46(mwbf5cb039_b830_4282_aa22_a3dda6272ec1, mwe09de3f0_8cef_4ce0_8060_c0a328abbb16, mwe1743f7b_ca2c_47d4_91d7_aed2748d98c5) = mwe1743f7b_ca2c_47d4_91d7_aed2748d98c5 * mwbf5cb039_b830_4282_aa22_a3dda6272ec1 / mwe09de3f0_8cef_4ce0_8060_c0a328abbb16
- Function_for_r47(mw66ac98c4_7e7b_4071_954d_43eb17584220, mw83de7813_4941_45a6_a320_a551165bf22a, mw9f1dbbe6_8aa3_4180_bcea_04343649d7ba, mwa54a9c38_c98b_45e5_8432_4119fb777e44, mwdf20ff60_f0b7_4c2a_b393_586ec1337e67, mwe09de3f0_8cef_4ce0_8060_c0a328abbb16) = (mw9f1dbbe6_8aa3_4180_bcea_04343649d7ba * mw66ac98c4_7e7b_4071_954d_43eb17584220 * mwa54a9c38_c98b_45e5_8432_4119fb777e44 - mwdf20ff60_f0b7_4c2a_b393_586ec1337e67 * mw83de7813_4941_45a6_a320_a551165bf22a) / mwe09de3f0_8cef_4ce0_8060_c0a328abbb16
- Function_for_r48(mw83de7813_4941_45a6_a320_a551165bf22a, mw91f2ca92_9556_4fb8_ae12_0b72f3e3f261, mwe09de3f0_8cef_4ce0_8060_c0a328abbb16) = mw91f2ca92_9556_4fb8_ae12_0b72f3e3f261 * mw83de7813_4941_45a6_a320_a551165bf22a / mwe09de3f0_8cef_4ce0_8060_c0a328abbb16
- Function_for_r49(mw0834731b_0477_4217_a53b_30cef851191b, mw2eed2db0_ba78_435b_b2c8_ee91efdba1b4, mw4628f984_eb87_4922_9760_4975095ce6eb, mw77c60377_28ae_4aad_b911_5768fc8b824f, mwaff92910_ed3d_40b9_a29c_e4866167e828, mwe09de3f0_8cef_4ce0_8060_c0a328abbb16) = (mw77c60377_28ae_4aad_b911_5768fc8b824f * mwaff92910_ed3d_40b9_a29c_e4866167e828 * mw0834731b_0477_4217_a53b_30cef851191b - mw2eed2db0_ba78_435b_b2c8_ee91efdba1b4 * mw4628f984_eb87_4922_9760_4975095ce6eb) / mwe09de3f0_8cef_4ce0_8060_c0a328abbb16
- Function_for_r50(mw4628f984_eb87_4922_9760_4975095ce6eb, mw7e974605_8d9c_4250_8f69_072aab1f24f7, mwe09de3f0_8cef_4ce0_8060_c0a328abbb16) = mw7e974605_8d9c_4250_8f69_072aab1f24f7 * mw4628f984_eb87_4922_9760_4975095ce6eb / mwe09de3f0_8cef_4ce0_8060_c0a328abbb16
- Function_for_r51(mw11cdaca9_941c_4a59_ba2a_3bfeafb65aeb, mw12ba4000_d452_420c_be63_96d2848aca32, mw58c37b3e_91e7_445e_846e_77cd0b2320af, mw9b25f809_18a1_4c14_8f4b_cf18e6d93c28, mwaff92910_ed3d_40b9_a29c_e4866167e828, mwe09de3f0_8cef_4ce0_8060_c0a328abbb16) = (mw11cdaca9_941c_4a59_ba2a_3bfeafb65aeb * mwaff92910_ed3d_40b9_a29c_e4866167e828 * mw9b25f809_18a1_4c14_8f4b_cf18e6d93c28 - mw58c37b3e_91e7_445e_846e_77cd0b2320af * mw12ba4000_d452_420c_be63_96d2848aca32) / mwe09de3f0_8cef_4ce0_8060_c0a328abbb16
- Function_for_r52(mw12ba4000_d452_420c_be63_96d2848aca32, mw432640ec_11b9_484d_ba26_415538ab9a10, mwe09de3f0_8cef_4ce0_8060_c0a328abbb16) = mw432640ec_11b9_484d_ba26_415538ab9a10 * mw12ba4000_d452_420c_be63_96d2848aca32 / mwe09de3f0_8cef_4ce0_8060_c0a328abbb16
- Function_for_r53(mw11bb74b8_d908_46f0_ac4d_06e8dd1aa5ae, mw7e23b961_186b_47a0_a8b5_5e9957766792, mwb44117f5_20b2_495e_adf3_3467cd119fd6, mwcedf8ecd_67bd_4b91_aa04_d58782dec2a4, mwe09de3f0_8cef_4ce0_8060_c0a328abbb16, mwf816df4c_4593_4d23_990f_0d7c15ddde5d) = (mw11bb74b8_d908_46f0_ac4d_06e8dd1aa5ae * mwf816df4c_4593_4d23_990f_0d7c15ddde5d * mw7e23b961_186b_47a0_a8b5_5e9957766792 - mwb44117f5_20b2_495e_adf3_3467cd119fd6 * mwcedf8ecd_67bd_4b91_aa04_d58782dec2a4) / mwe09de3f0_8cef_4ce0_8060_c0a328abbb16
- Function_for_r54(mwa4c71b8d_fb74_465b_b76e_cec4e4c95484, mwcedf8ecd_67bd_4b91_aa04_d58782dec2a4, mwe09de3f0_8cef_4ce0_8060_c0a328abbb16) = mwa4c71b8d_fb74_465b_b76e_cec4e4c95484 * mwcedf8ecd_67bd_4b91_aa04_d58782dec2a4 / mwe09de3f0_8cef_4ce0_8060_c0a328abbb16
- Function_for_r55(mw6cb74b27_ffef_49bb_8ffb_622d552caa9e, mw8bff2fe0_b582_4020_8f05_83f14451b1c0, mwc40b3165_cc16_4f78_86b5_e34f2731dcbb, mwcc894c94_0ddf_42cc_913e_cdcc4d471d94, mwe09de3f0_8cef_4ce0_8060_c0a328abbb16, mwf816df4c_4593_4d23_990f_0d7c15ddde5d) = (mwc40b3165_cc16_4f78_86b5_e34f2731dcbb * mwf816df4c_4593_4d23_990f_0d7c15ddde5d * mwcc894c94_0ddf_42cc_913e_cdcc4d471d94 - mw8bff2fe0_b582_4020_8f05_83f14451b1c0 * mw6cb74b27_ffef_49bb_8ffb_622d552caa9e) / mwe09de3f0_8cef_4ce0_8060_c0a328abbb16
- Function_for_r56(mw3d07dc22_f821_49a5_9712_820ba9592353, mw6cb74b27_ffef_49bb_8ffb_622d552caa9e, mwe09de3f0_8cef_4ce0_8060_c0a328abbb16) = mw3d07dc22_f821_49a5_9712_820ba9592353 * mw6cb74b27_ffef_49bb_8ffb_622d552caa9e / mwe09de3f0_8cef_4ce0_8060_c0a328abbb16
- Function_for_r57(mw19a33ad5_5ba4_46c7_84eb_c1287f02bcd5, mwa8f70790_9f44_4548_988e_49d13016d2f1, mwaad540b6_783e_4576_8862_ad522fd897db, mwaff92910_ed3d_40b9_a29c_e4866167e828, mwbaaeb210_4806_4076_9d60_219f4ed945b6, mwe09de3f0_8cef_4ce0_8060_c0a328abbb16) = (mwa8f70790_9f44_4548_988e_49d13016d2f1 * mwaff92910_ed3d_40b9_a29c_e4866167e828 * mwbaaeb210_4806_4076_9d60_219f4ed945b6 - mwaad540b6_783e_4576_8862_ad522fd897db * mw19a33ad5_5ba4_46c7_84eb_c1287f02bcd5) / mwe09de3f0_8cef_4ce0_8060_c0a328abbb16
- Function_for_r58(mw19a33ad5_5ba4_46c7_84eb_c1287f02bcd5, mwe09de3f0_8cef_4ce0_8060_c0a328abbb16, mwfbc395b5_05b8_4e27_9696_c3ba52edaf74) = mwfbc395b5_05b8_4e27_9696_c3ba52edaf74 * mw19a33ad5_5ba4_46c7_84eb_c1287f02bcd5 / mwe09de3f0_8cef_4ce0_8060_c0a328abbb16
- Function_for_r59(mw56f1bdc0_66fd_47c0_806a_beeaf123e2f2, mwc489f472_68ce_44e7_aad1_f8d2f6dda4ff, mwcb572fe2_c3ac_40e7_8141_da7d55fce18a, mwe09de3f0_8cef_4ce0_8060_c0a328abbb16, mwf816df4c_4593_4d23_990f_0d7c15ddde5d, mwf9e2a044_7774_400b_a74e_a111b4a21f30) = (mwc489f472_68ce_44e7_aad1_f8d2f6dda4ff * mwf816df4c_4593_4d23_990f_0d7c15ddde5d * mwf9e2a044_7774_400b_a74e_a111b4a21f30 - mw56f1bdc0_66fd_47c0_806a_beeaf123e2f2 * mwcb572fe2_c3ac_40e7_8141_da7d55fce18a) / mwe09de3f0_8cef_4ce0_8060_c0a328abbb16